Relations of Homo sapiens PCDHGC5 in Comparative Toxicogenomics Database, through Pathway Commons
Gene-to-gene relations here were derived automatically, often by joining two papers through a shared chemical. They need not mean that one gene acts on the other.

PCDHGC5 has its expression controlled by TGFB1 [PMID 30165855].
PCDHGC5 is affected by 17beta-estradiol [PMID 30165855]; ethylparaben [PMID 37690743]; valproic acid [PMID 29154799].